Text mining of the figure suggests these Homo sapiens genes: HEY, SMAD2, SMAD1, SMAD3

Caption: Red represents Notch pathway induced interactions. Blue represents BMP induced interactions, and green represents TGFβ induced interactions.
Paper: Co-ordinating Notch, BMP, and TGFβ Signalling During Heart Valve Development. Victoria C. Garside, et al. Cell Mol Life Sci. ;70(16):2899-2917. PMC4996658, F3
Pathway figure: Co-ordinating Notch, BMP, and TGFB Signalling During Heart Valve Development
